Reaction: leukotriene E4 + glycine = leukotriene D4 + H2O
Mass and charge balanced.
Compounds:
- leukotriene E4 (MNXM162503; chebi:57462), C23H36NO5S, charge -1, SMILES CCCCC/C=C\C/C=C\C=C\C=C\[C@@H](SC[C@H]([NH3+])C(=O)[O-])[C@@H](O)CCCC(=O)[O-]
- glycine (MNXM29; chebi:57305), C2H5NO2, charge 0, SMILES [NH3+]CC(=O)[O-]
- leukotriene D4 (MNXM162546; chebi:63166), C25H39N2O6S, charge -1, SMILES CCCCC/C=C\C/C=C\C=C\C=C\[C@@H](SC[C@H]([NH3+])C(=O)NCC(=O)[O-])[C@@H](O)CCCC(=O)[O-]
- H2O (WATER; mnx:WATER), H2O, charge 0, SMILES [H]O[H]

The same reaction in each source database:
- BiGG: Glycine + Leukotriene E4 cytosol = H2O H2O + Leukotriene D4 ER
- KEGG: Leukotriene D4 + H2O <=> Leukotriene E4 + Glycine
- MetaCyc: leukotriene D4 + H2O => glycine + leukotriene E4
- Rhea: leukotriene D4 + H2O = leukotriene E4 + glycine
- ModelSEED: H2O + LTD4 = Glycine + LTE4
- VMH: Water + Leukotriene D4 => Glycine + leukotriene E4(1-)

Names: Membrane Dipeptidase; Leukotriene D4 dipeptidase; LTD4 dipeptidase; R05055; membrane dipeptidase; dipeptidyl-dipeptidase
EC numbers: 2.3.2.-; 3.4.13.19 (membrane dipeptidase); 3.4.14.6 (dipeptidyl-dipeptidase)
Source identifiers: BiGG HMR_1085, BiGG LTD4DP, KEGG R05055, MetaCyc RXN66-337, Rhea 48616, ModelSEED rxn03427, VMH HMR_1085, VMH LTD4DP
MetaNetX MNXR101249
